Endogenous production of H2S and cross-talk between H2S/RSS and ROS/RNS in bacteria
H2S and reactive sulfur signaling at the host-bacterial pathogen interface. Brenna J. C. Walsh, et al. J Biol Chem. 2020 Sep 18;295(38):13150-13168. PMC7504917, F2

Endogenous production of H2S and cross-talk between H2S/RSS and ROS/RNS in bacteria. A, the reverse transsulfuration pathway synthesizes L-cysteine from L-homocysteine via the intermediacy of L-cystathionine, which is catabolized by CAT, whose product is utilized by 3MST to generate pyruvate and H2S (). L-Homocysteine is also the immediate precursor to L-methionine. Both CBS and CSE catalyze a number of additional reactions with alternative substrates (red arrows) that generate endogenous H2S (), illustrated in the dashed box. CBS, cystathionine-β-synthase, CSE, cystathionine-γ-lyase; MAT, methionine adenosyltransferase; MS, methionine synthase; SAHH, SAH hydrolase. B, small-molecule cross-talk between H2S/RSS and RNS and ROS. C, direct reaction of HS– with protein nitrosothiols or disulfides and sulfenic acids induced by RNS and ROS, respectively, all result in the formation of the thiol persulfide with release of HNO, protein thiol (RSH), and water, respectively. Reaction of HS– with sulfenic acids is believed to protect these protein thiols from irreversible overoxidation, indicated by the block arrow (right).

Candidate Homo sapiens genes, from OCR of the figure and alias matching: CBS, HLA-DRB1, CAT, NHS, 140821
